Reaction: (R)-carnitine (MNXM1105737) + Co(I)-[quaternary-amine-specific corrinoid protein] (MNXM1563292) = (3R)-4-(dimethylamino)-3-hydroxybutanoate (MNXM1374505) + methyl-Co(III)-[quaternary-amine-specific corrinoid protein] (MNXM1563293)
Not balanced or not checked.
Compounds:
- (R)-carnitine (MNXM1105737; chebi:16347), C7H15NO3, charge 0, SMILES C[N+](C)(C)C[C@H](O)CC(=O)[O-]
- Co(I)-[quaternary-amine-specific corrinoid protein] (MNXM1563292; rheaG:17694)
- (3R)-4-(dimethylamino)-3-hydroxybutanoate (MNXM1374505; chebi:183234), C6H13NO3, charge 0, SMILES C[NH+](C)C[C@H](O)CC(=O)[O-]
- methyl-Co(III)-[quaternary-amine-specific corrinoid protein] (MNXM1563293; rheaG:17695)

The same reaction in each source database:
- Rhea: Co(I)-[quaternary-amine-specific corrinoid protein] + (R)-carnitine + H(+) = (3R)-4-(dimethylamino)-3-hydroxybutanoate + methyl-Co(III)-[quaternary-amine-specific corrinoid protein]

Names: L-carnitine--corrinoid protein Co-methyltransferase
EC numbers: 2.1.1.383 (L-carnitine--corrinoid protein Co-methyltransferase)
Source identifiers: Rhea 69384
MetaNetX MNXR201254
